One subsystem of iCstr1115FB23 (BioModels MODEL2304270002), a genome-scale metabolic model of Corynebacterium striatum: 27 reactions and 32 genes.

1. Aspartate kinase, EC 2.7.2.4
   L-Aspartate + ATP <-> 4-Phospho-L-aspartate + ADP  (default)
   Genes: I6I72_RS06190 [I6I72_06190]

2. Aspartate-semialdehyde dehydrogenase, EC 1.2.1.11
   L-Aspartate 4-semialdehyde + NADP+ + Phosphate <-> 4-Phospho-L-aspartate + H+ + NADPH  (default)
   Genes: I6I72_RS06185 [I6I72_06185]

3. L-allo-threonine dehydrogenase, EC 1.1.1.381
   L-Allo-threonine + NADP+ <-> L-2-Amino-3-oxobutanoate + H+ + NADPH  (default)
   Genes: I6I72_RS06650 [I6I72_06650]

4. Choline dehydrogenase, EC 1.1.1.1
   Choline + NAD+ -> Betaine aldehyde + H+ + NADH  (default)
   Genes: betA [I6I72_06635]

5. Betaine-aldehyde dehydrogenase, EC 1.2.1.8
   Betaine aldehyde + H2O + NAD+ -> Glycine betaine + 2 H+ + NADH  (default)
   Genes: I6I72_RS06645 [I6I72_06645]

6. Betaine-aldehyde dehydrogenase, EC 1.2.1.8
   Betaine aldehyde + H2O + NADP+ -> Glycine betaine + 2 H+ + NADPH  (default)
   Genes: I6I72_RS06645 [I6I72_06645]

7. Hydroxypyruvate reductase (NADH), EC 1.1.1.26, 1.1.1.29, 1.1.1.81
   H+ + Hydroxypyruvate + NADH -> (R)-Glycerate + NAD+  (default)
   Genes: I6I72_RS10645 [I6I72_10645]

8. Glycerate kinase, EC 2.7.1.31
   ATP + (R)-Glycerate -> 3-Phospho-D-glycerate + ADP + H+  (default)
   Genes: I6I72_RS12845 [I6I72_12845] or I6I72_RS11950 [I6I72_11950]

9. Phosphoglycerate dehydrogenase, EC 1.1.1.95
   3-Phospho-D-glycerate + NAD+ -> 3-Phosphohydroxypyruvate + H+ + NADH  (default)
   Genes: I6I72_RS10645 [I6I72_10645] or serA [I6I72_01070]

10. Phosphoserine transaminase, EC 2.6.1.52
   3-Phosphohydroxypyruvate + L-Glutamate -> 2-Oxoglutarate + O-Phospho-L-serine  (default)
   Genes: serC [I6I72_03010]

11. Phosphoserine phosphatase (L-serine), EC 3.1.3.3
   H2O + O-Phospho-L-serine -> Phosphate + L-Serine  (default)
   Genes: I6I72_RS00585 [I6I72_00585] or (I6I72_RS07045 [I6I72_07045] and I6I72_RS05305 [I6I72_05305] and serB [I6I72_09855])

12. Glycine hydroxymethyltransferase, reversible, EC 2.1.2.1
   L-Serine + 5,6,7,8-Tetrahydrofolate <-> Glycine + H2O + 5,10-Methylenetetrahydrofolate  (default)
   Genes: glyA [I6I72_02175]

13. Glycine-cleavage complex, EC 1.4.4.2
   Glycine + H+ + Lipoylprotein S2X -> S Aminomethyldihydrolipoylprotein CH6NS2X + CO2  (default)
   Genes: gcvT [I6I72_11460] or gcvP [I6I72_11465]

14. Glycine cleavage complex, EC 2.1.2.10
   S Aminomethyldihydrolipoylprotein CH6NS2X + 5,6,7,8-Tetrahydrofolate -> Dihydrolipolprotein H2S2X + 5,10-Methylenetetrahydrofolate + Ammonium  (default)
   Genes: gcvT [I6I72_11460] or (gcvH [I6I72_11455] and gcvT [I6I72_11460])

15. Glycine-cleavage complex, EC 1.8.1.4
   Dihydrolipolprotein H2S2X + NAD+ -> H+ + Lipoylprotein S2X + NADH  (default)
   Genes: I6I72_RS04080 [I6I72_04080]

16. L-serine deaminase, EC 4.3.1.15, 4.3.1.17, 4.3.1.19
   L-Serine -> Ammonium + Pyruvate  (default)
   Genes: I6I72_RS12660 [I6I72_12660] or I6I72_RS13135 [I6I72_13135]

17. Tryptophan synthase (indoleglycerol phosphate), EC 4.2.1.20
   C'-(3-Indolyl)-glycerol 3-phosphate + L-Serine -> Glyceraldehyde 3-phosphate + H2O + L-Tryptophan  (default)
   Genes: trpB [I6I72_07400] or (trpA [I6I72_07395] and trpB [I6I72_07400])

18. Phosphoglycerate mutase, EC 5.4.2.1, 5.4.2.11, 5.4.2.12
   D-Glycerate 2-phosphate <-> 3-Phospho-D-glycerate  (default)
   Genes: I6I72_RS08410 [I6I72_08410] or I6I72_RS10695 [I6I72_10695] or I6I72_RS05350 [I6I72_05350]

19. Glycerate kinase, EC 2.7.1.165, 2.7.1.31
   ATP + (R)-Glycerate -> D-Glycerate 2-phosphate + ADP + H+  (default)
   Genes: I6I72_RS12845 [I6I72_12845] or I6I72_RS11950 [I6I72_11950]

20. Hydroxypyruvate reductase (NADPH), EC 1.1.1.79, 1.1.1.81
   H+ + Hydroxypyruvate + NADPH -> (R)-Glycerate + NADP+  (default)
   Genes: I6I72_RS10645 [I6I72_10645]

21. Homoserine dehydrogenase (NADPH), EC 1.1.1.3
   L-Homoserine + NADP+ <-> L-Aspartate 4-semialdehyde + H+ + NADPH  (default)
   Genes: I6I72_RS01580 [I6I72_01580]

22. Homoserine kinase, EC 2.7.1.39
   ATP + L-Homoserine -> ADP + H+ + O-Phospho-L-homoserine  (default)
   Genes: thrB [I6I72_01575]

23. Threonine synthase, EC 4.2.3.1
   H2O + O-Phospho-L-homoserine -> Phosphate + L-Threonine  (default)
   Genes: thrC [I6I72_11305]

24. Threonine aldolase, EC 4.1.2.48, 4.1.2.5
   L-Threonine -> Acetaldehyde + Glycine  (default)
   Genes: I6I72_RS04445 [I6I72_04445]

25. L-threonine dehydrogenase, EC 1.1.1.103
   NAD+ + L-Threonine -> L-2-Amino-3-oxobutanoate + H+ + NADH  (default)
   Genes: I6I72_RS05650 [I6I72_05650]

26. L-threonine deaminase, EC 4.3.1.19
   L-Threonine -> 2-Oxobutanoate + Ammonium  (default)
   Genes: ilvA [I6I72_11800] or I6I72_RS12660 [I6I72_12660]

27. Sarcosine oxidase, EC 1.5.3.1
   H2O + O2 + Sarcosine -> Formaldehyde + Glycine + Hydrogen peroxide  (default)

Genes: I6I72_RS06185, I6I72_RS06190, I6I72_RS06650, I6I72_RS06645, betA, gcvT, gcvP, gcvH, I6I72_RS04080, glyA, I6I72_RS12845, I6I72_RS11950, I6I72_RS10645, I6I72_RS01580, thrB, serA, I6I72_RS08410, I6I72_RS10695, I6I72_RS05350, serC, I6I72_RS00585, I6I72_RS07045, I6I72_RS05305, serB, I6I72_RS12660, I6I72_RS13135, I6I72_RS04445, I6I72_RS05650, ilvA, thrC, trpB, trpA

Subsystem: Glycine, serine and threonine metabolism